MNXR102823: Phosphatidylinositol 3-kinase

Reaction: 1-Phosphatidyl-1D-myo-inositol 3-phosphate (Homo sapiens) + H(+) + ADP = Phosphatidylinositol (homo sapiens) + ATP
Mass and charge balanced.
Compounds:
- 1-Phosphatidyl-1D-myo-inositol 3-phosphate (Homo sapiens) (MNXM1103806; biggM:pail3p_hs), C11H15O16P2*2, charge -3, SMILES [*]C(=O)OC[C@H](COP(=O)([O-])O[C@@H]1[C@H](O)[C@H](OP(=O)([O-])[O-])[C@@H](O)[C@H](O)[C@H]1O)OC([*])=O
- H(+) (MNXM1; mnx:PROTON), H, charge 1, SMILES [H+]
- ADP (MNXM40333; chebi:456216), C10H12N5O10P2, charge -3, SMILES NC1=NC=NC2=C1N=CN2[C@@H]1O[C@H](COP(=O)([O-])OP(=O)([O-])[O-])[C@@H](O)[C@H]1O
- Phosphatidylinositol (homo sapiens) (MNXM1104079; biggM:pail_hs), C11H16O13P*2, charge -1, SMILES [*]C(=O)OC[C@H](COP(=O)([O-])O[C@@H]1[C@H](O)[C@H](O)[C@@H](O)[C@H](O)[C@H]1O)OC([*])=O
- ATP (MNXM3; chebi:30616), C10H12N5O13P3, charge -4, SMILES NC1=NC=NC2=C1N=CN2[C@@H]1O[C@H](COP(=O)([O-])OP(=O)([O-])OP(=O)([O-])[O-])[C@@H](O)[C@H]1O

The same reaction in each source database:
- BiGG PIK3 (Phosphatidylinositol 3-kinase): ADP C10H12N5O10P2 + H+ + 1-Phosphatidyl-1D-myo-inositol 3-phosphate (Homo sapiens) = ATP C10H12N5O13P3 + Phosphatidylinositol (homo sapiens)
- BiGG PIK3er (Phosphatidylinositol 3-kinase, endoplasmic reticulum): H+ + ADP C10H12N5O10P2 + 1-Phosphatidyl-1D-myo-inositol 3-phosphate (Homo sapiens) = ATP C10H12N5O13P3 + Phosphatidylinositol (homo sapiens)
- BiGG PIK3n (Phosphatidylinositol 3-kinase, nuclear): ADP C10H12N5O10P2 + H+ + 1-Phosphatidyl-1D-myo-inositol 3-phosphate (Homo sapiens) = ATP C10H12N5O13P3 + Phosphatidylinositol (homo sapiens)
